Enterobacterial common antigen biosynthesis in Escherichia coli (strain ATCC 8739 / DSM 1576 / NBRC 3972 / NCIMB 8545 / WDCM 00012 / Crooks)

Class: Bacterial outer membrane biogenesis

Member: TDP-N-acetylfucosamine:lipid II N-acetylfucosaminyltransferase, gene wecF (EcolC_4210), UniProt B1IWA7, EC 2.4.1.325
  beta-D-ManNAcA-(1->4)-alpha-D-GlcNAc-di-trans,octa-cis-undecaprenyl diphosphate + dTDP-4-acetamido-4,6-dideoxy-alpha-D-galactose = alpha-D-FucNAc4-(1->4)-beta-D-ManNAcA-(1->4)-D-GlcNAc-undecaprenyl diphosphate + dTDP + H(+) [RHEA:28759]
  Location: Cell inner membrane; Peripheral membrane protein
  Evidence for the pathway: by sequence model
Member: UDP-N-acetyl-D-mannosaminuronic acid transferase, gene wecG (EcolC_4208), UniProt B1IWA5, EC 2.4.1.180
  UDP-N-acetyl-alpha-D-mannosaminouronate + N-acetyl-alpha-D-glucosaminyl-di-trans,octa-cis-undecaprenyl diphosphate = beta-D-ManNAcA-(1->4)-alpha-D-GlcNAc-di-trans,octa-cis-undecaprenyl diphosphate + UDP + H(+) [RHEA:28366]
  Evidence for the pathway: by sequence model
Member: Probable ECA polymerase, gene wzyE (EcolC_4209), UniProt B1IWA6
  Location: Cell inner membrane; Multi-pass membrane protein
  Function: Probably involved in the polymerization of enterobacterial common antigen (ECA) trisaccharide repeat units.
  Evidence for the pathway: by sequence model
